Type: complex
Organism: Homo sapiens

Targets:
[this complex] up-regulates the quantity of messenger RNA (small molecule) by cleavage. PMID 8626397

Regulator: CFI complex
Identifier: SIGNOR-C388
Members: NUDT21, CPSF6, CPSF7